Hypothetical scheme of the kefir peptides regulatory pathway
Kefir peptides alleviate particulate matter <4 μm (PM4.0)-induced pulmonary inflammation by inhibiting the NF-κB pathway using luciferase transgenic mice. Hsiao-Ling Chen, et al. Sci Rep. 2019;9:11529. PMC6687726, F7

Hypothetical scheme of the kefir peptides regulatory pathway. The effects of kefir peptides on the anti-inflammatory response are hypothesized to occur through the NF-κB signaling pathway. The diagram shows that kefir peptides might inhibit the expression of p-NF-κB, NLRP3, caspase-1, IL-1β, IL-6, TNF-α, α-SMA, and IL-4. Kefir peptides might also increase the SOD activity to reduce the ROS generation.
